Text mining of the figure suggests these Homo sapiens genes: VDAC2, VDAC3, PINK1, BAX

Caption: The potential roles of VDACs in PD. (a) VDAC1 polyubiquitination induces mitophagy, thereby promoting the survival of dopaminergic neurons by regulating the PINK1/Parkin pathway in PD. (b) VDAC1 monoubiquitination inhibits apoptosis, thereby promoting the survival of dopaminergic neurons by regulating the PINK1/Parkin pathway in PD. (c) VDAC1 binding to Bcl-2 blocked Cyt c into the cytoplasm and inhibits apoptosis, thereby promoting the survival of dopaminergic neurons in PD. (d) VDAC1 binding to Bax promotes Cyt c into the cytoplasm and activates apoptosis, thereby inducing the death of dopaminergic neurons. (e) VDAC1 or VDAC3 interacting with α-syn promotes calcium influx and triggered mPTP, thereby inducing the death of dopaminergic neurons. (f) VDAC3 ubiquitination induces mitophagy, thereby promoting the survival of dopaminergic neurons by regulating the PINK1/Parkin pathway in PD. (g) Dissociation of VDAC2 and Bak induces Cyt c release and promotes apoptosis. (h) VDAC1 oligomerization regulates mPTP to promote apoptosis.
Paper: The Potential Role of Voltage-Dependent Anion Channel in the Treatment of Parkinson's Disease. Yajie He, et al. Oxid Med Cell Longev. 2022;2022:4665530. PMC9556184, F1
Pathway figure: Potential Role of Voltage-Dependent Anion Channel in the Treatment of Parkinson's Disease
